pppA(2'-5')pG (cpd39556) in ModelSEED biochemistry

formula C20H24N10O20P4, charge -4; SMILES Nc1nc2c(ncn2[C@@H]2O[C@H](COP(=O)([O-])O[C@@H]3[C@H](O)[C@@H](COP(=O)([O-])OP(=O)([O-])OP(=O)([O-])O)O[C@H]3n3cnc4c(N)ncnc43)[C@@H](O)[C@H]2O)c(=O)[nH]1; InChIKey WBUSFVFHVWYPDY-INFSMZHSSA-J

ChEBI 177335

Formed in:
- ATP + GTP => PPi + pppA(2'-5')pG (rxn56512)
Consumed in:
- pppA(2'-5')pG <=> PPi + 3',2'-cGAMP (rxn56513)